IscR2 regulon
Rhodospirillum rubrum ATCC 11170, RegPrecise 3

Biological process: Iron-sulfur cluster biogenesis
Effector: Iron-sulfur cluster redox state
Regulator family: Rrf2
Regulator locus tag: Rru_A2574
Regulog: IscR2 - Rhodospirillales
Regulator type: Transcription factor
Regulation mode: activator (repressor)
Size: 7 genes in 1 operons
Method: comparative genomics reconstruction; positions are relative to the first gene's start codon

Regulated operons:
- iscR2-sufB-sufC-sufD-sufS-sufT-sufA. Site: AAAGAGTACCAATTTAGTCCTGATA at -45 (score 5.7). Genes: iscR2 (Rru_A2574): Iron-sulfur cluster regulator IscR; sufB (Rru_A2573): Iron-sulfur cluster assembly protein SufB; sufC (Rru_A2572): Iron-sulfur cluster assembly ATPase protein SufC; sufD (Rru_A2571): Iron-sulfur (Fe-S) assembly protein SufD; sufS (Rru_A2570): cysteine desulfurase SufS; sufT (Rru_A2569): Iron sulfur cluster assembly protein SufT; sufA (Rru_A2568): Iron binding protein SufA for iron-sulfur cluster assembly.
